S-adenosyl-L-methionine biosynthesis in Dehalococcoides mccartyi (strain ATCC BAA-2266 / KCTC 15142 / 195) (Dehalococcoides ethenogenes (strain 195))

Class: Amino-acid biosynthesis

Sub-pathway: S-adenosyl-L-methionine from L-methionine
Step 1 of 1: S-adenosylmethionine synthase, gene metK (DET0512), UniProt Q3Z943, EC 2.5.1.6
  L-methionine + ATP + H2O = S-adenosyl-L-methionine + phosphate + diphosphate [RHEA:21080]
  Cofactors: Mg(2+), K(+)
  Location: Cytoplasm
  Function: Catalyzes the formation of S-adenosylmethionine (AdoMet) from methionine and ATP. The overall synthetic reaction is composed of two sequential steps, AdoMet formation and the subsequent tripolyphosphate hydrolysis which occurs prior to release of AdoMet from the enzyme.
  Evidence for the pathway: by sequence model
